EF-P-lysyl-lysine (cpd36591) in ModelSEED biochemistry

formula C12H27N4O2R2, charge 3; SMILES *[NH2+][C@@H](CCCNC(=O)C[C@H]([NH3+])CCC[NH3+])CC(*)=O

Synonyms: [a protein chain elongation factor EF-P]-N-(beta-L-lysyl)-L-lysine34

MetaCyc EF-P-lysyl-lysine

Formed in:
- ATP + BCCP-monomers + (R)-beta-lysine <=> PPi + AMP + H+ + EF-P-lysyl-lysine (rxn41031)
Consumed in:
- NADPH + O2 + H+ + EF-P-lysyl-lysine <=> H2O + NADP + EF-P-lysyl-hydroxylysine (rxn57803)